Inositol phosphate metabolism in Homo sapiens
Subsystem of Swainston2016 - Reconstruction of human metabolic network (Recon 2.2) (BioModels MODEL1603150001), a genome-scale metabolic model of Homo sapiens. It holds 64 reactions and 60 genes.

1. inositol-1,3,4,6-tetrakisphosphate 5-kinase, nucleus, EC 2.7.1.140
   ATP(4-) + myo-inositol 1,3,4,6-tetrakisphosphate(8-) -> proton + ADP(3-) + myo-inositol 1,3,4,5,6-pentakisphosphate(10-)  (nucleus)
   Genes: IPMK
   Evidence: PMID 12027805, 12223481, 2906139

2. myo-Inositol-1-phosphate synthase, EC 5.5.1.4
   D-glucopyranose 6-phosphate(2-) -> 1D-myo-inositol 1-phosphate(2-)  (cytoplasm)
   Genes: ISYNA1
   Evidence: PMID 12941308

3. myo-inositol 1-phosphatase, EC 3.1.3.25
   water + 1D-myo-inositol 1-phosphate(2-) -> hydrogenphosphate + myo-inositol  (cytoplasm)
   Genes: IMPA1 or IMPA2 or MTMR1 or MTMR2
   Evidence: PMID 1377913, 2906139, 9322233

4. inositol oxygenase, EC 1.13.99.1
   dioxygen + myo-inositol -> water + proton + D-glucuronate  (cytoplasm)
   Genes: MIOX
   Evidence: PMID 15504367

5. inositol-3,4,5,6-tetrakisphosphate 1-kinase, EC 2.7.1.134
   ATP(4-) + 1D-myo-inositol 3,4,5,6-tetrakisphosphate(8-) -> ADP(3-) + proton + myo-inositol 1,3,4,5,6-pentakisphosphate(10-)  (cytoplasm)
   Evidence: PMID 2906139

6. inositol-1,3,4,5,6-pentakisphosphate 2-kinase
   ATP(4-) + myo-inositol 1,3,4,5,6-pentakisphosphate(10-) -> ADP(3-) + proton + myo-inositol hexakisphosphate(12-)  (cytoplasm)
   Evidence: PMID 2906139
   Note: EC 2.7.1.- NCD

7. diphosphoinositol-1,3,4,6-tetrakisphosphate diphosphohydrolase
   water + myo-inositol hexakisphosphate(12-) -> hydrogenphosphate + myo-inositol 1,3,4,5,6-pentakisphosphate(10-)  (cytoplasm)
   Genes: IP6K3 or IP6K1
   Evidence: PMID 11502751

8. phosphatidylinositol 4-phosphate 3-kinase, endoplasmic reticulum, EC 2.7.1.68
   ATP(4-) + 1-phosphatidyl-1D-myo-inositol 4-phosphate(3-) -> ADP(3-) + proton + 1-phosphatidyl-1D-myo-inositol 3,4-bisphosphate(5-)  (endoplasmic reticulum)
   Genes: PIK3C2B
   Evidence: PMID 9830063
   Note: NCD Notice that contrary to some standards in texts, KEGG, etc, the Rtotal group accounts for the whole fatty acyl CoA (so the CHO only accounts for the core backbone), manner in which Rtotal was produced accounts for O and H balances. Formation of the Rtotal group (rxn flux)accounted for mass balance for CoA NJ changed EC from 2.7.1.149 (pail5p) to 2.7.1.68 (pail4p) - NCD

9. phosphatidylinositol-5-phosphate 3-kinase, endoplasmic reticulum
   ATP(4-) + 1-phosphatidyl-1D-myo-inositol 5-phosphate(3-) -> ADP(3-) + proton + 1-phosphatidyl-1D-myo-inositol 3,5-bisphosphate(5-)  (endoplasmic reticulum)
   Genes: PIK3C2B
   Evidence: PMID 10358929

10. phosphatidylinositol 3-kinase, endoplasmic reticulum, EC 2.7.1.137
   ATP(4-) + 1-phosphatidyl-1D-myo-inositol(1-) -> ADP(3-) + proton + 1-phosphatidyl-1D-myo-inositol 3-phosphate(3-)  (endoplasmic reticulum)
   Genes: PIK3C2B
   Evidence: PMID 9830063

11. 5-diphosphoinositol-1,2,3,4,6-pentakisphosphate diphosphohydrolase, EC 3.6.1.52
   water + 5-diphospho-1D-myo-inositol pentakisphosphate(13-) -> proton + hydrogenphosphate + myo-inositol hexakisphosphate(12-)  (cytoplasm)
   Genes: IP6K3 or IP6K1
   Evidence: PMID 11502751

12. 5-diphosphoinositol-1,2,3,4,6-pentakisphosphate diphosphohydrolase, nuclear, EC 3.6.1.52
   water + 5-diphospho-1D-myo-inositol pentakisphosphate(13-) -> proton + myo-inositol hexakisphosphate(12-) + hydrogenphosphate  (nucleus)
   Genes: IP6K3 or IP6K2 or IP6K1
   Evidence: PMID 11502751

13. diphosphoinositol-1,3,4,6-tetrakisphosphate diphosphohydrolase, nucleus
   water + myo-inositol hexakisphosphate(12-) -> myo-inositol 1,3,4,5,6-pentakisphosphate(10-) + hydrogenphosphate  (nucleus)
   Genes: IP6K3 or IP6K2 or IP6K1
   Evidence: PMID 11502751

14. inositol-1,3,4,5-triphosphate 6-kinase, nucleus
   ATP(4-) + 1D-myo-inositol 1,3,4,5-tetrakisphosphate(8-) -> proton + ADP(3-) + myo-inositol 1,3,4,5,6-pentakisphosphate(10-)  (nucleus)
   Genes: IPMK
   Evidence: PMID 12027805, 12223481, 2906139

15. inositol-1,3,4,5-trisphosphate 5-phosphatase, EC 3.1.3.56
   water + 1D-myo-inositol 1,3,4,5-tetrakisphosphate(8-) -> hydrogenphosphate + 1D-myo-inositol 1,3,4-trisphosphate(6-)  (cytoplasm)
   Genes: SYNJ1 or INPP5E or INPP5A or INPP5B or INPP5D or INPPL1 or INPP5J
   Evidence: PMID 10593988, 10764818, 15261714, 2906139, 7721860, 8006039, 8013665, 8530088, 8769125, 9428629, 9824312

16. inositol-1,3,4-trisphosphate 4-phosphatase, EC 3.1.3.66
   water + 1D-myo-inositol 1,3,4-trisphosphate(6-) -> hydrogenphosphate + myo-inositol 1,3-bisphosphate  (cytoplasm)
   Evidence: PMID 2906139

17. inositol-1,3-bisphosphate 3-phosphatase, EC 3.1.3.64
   water + myo-inositol 1,3-bisphosphate -> hydrogenphosphate + 1D-myo-inositol 1-phosphate(2-)  (cytoplasm)
   Evidence: PMID 2906139

18. inositol-1,3,4-trisphosphate 6-kinase, EC 2.7.1.134
   ATP(4-) + 1D-myo-inositol 1,3,4-trisphosphate(6-) -> ADP(3-) + proton + myo-inositol 1,3,4,6-tetrakisphosphate(8-)  (cytoplasm)
   Evidence: PMID 2906139

19. inositol-1,3,4-trisphosphate 1-phosphatase, EC 3.1.3.61
   water + 1D-myo-inositol 1,3,4-trisphosphate(6-) -> hydrogenphosphate + 1D-myo-inositol 3,4-bisphosphate  (cytoplasm)
   Genes: INPP1
   Evidence: PMID 2906139, 8390685

20. inositol-3,4-bisphosphate 4-phosphatase, EC 3.1.3.66
   water + 1D-myo-inositol 3,4-bisphosphate -> hydrogenphosphate + 1D-myo-inositol 3-phosphate(2-)  (cytoplasm)
   Genes: INPP4A or INPP4B
   Evidence: PMID 2906139, 7608176, 9295334

21. myo-inositol 3-phosphatase, EC 3.1.3.25
   water + 1D-myo-inositol 3-phosphate(2-) -> hydrogenphosphate + myo-inositol  (cytoplasm)
   Genes: IMPA1 or IMPA2
   Evidence: PMID 1377913, 2906139, 9322233

22. inositol-1,4,5,6- tetrakisphosphate 3-kinase, nucleus, EC 2.7.1.151
   ATP(4-) + 1D-myo-inositol 1,4,5,6-tetrakisphosphate(8-) -> proton + ADP(3-) + myo-inositol 1,3,4,5,6-pentakisphosphate(10-)  (nucleus)
   Genes: IPMK
   Evidence: PMID 12027805, 12223481, 2906139

23. inositol-1,4,5-triphosphate 6-kinase, nucleus, EC 2.7.1.151
   ATP(4-) + 1D-myo-inositol 1,4,5-trisphosphate(6-) -> proton + ADP(3-) + 1D-myo-inositol 1,4,5,6-tetrakisphosphate(8-)  (nucleus)
   Genes: IPMK
   Evidence: PMID 12027805, 12223481, 2906139

24. inositol-1,4,5-trisphosphate 3-kinase, EC 2.7.1.127
   ATP(4-) + 1D-myo-inositol 1,4,5-trisphosphate(6-) -> ADP(3-) + proton + 1D-myo-inositol 1,3,4,5-tetrakisphosphate(8-)  (cytoplasm)
   Genes: ITPKC or ITPKA or ITPKB
   Evidence: PMID 11085927, 1654894, 2906139

25. inositol-1,4,5-trisphosphate 3-kinase, nucleus, EC 2.7.1.127
   ATP(4-) + 1D-myo-inositol 1,4,5-trisphosphate(6-) -> proton + ADP(3-) + 1D-myo-inositol 1,3,4,5-tetrakisphosphate(8-)  (nucleus)
   Genes: IPMK
   Evidence: PMID 12027805, 12223481, 2906139

26. inositol-1,4,5-trisphosphate 5-phosphatase, EC 3.1.3.56
   water + 1D-myo-inositol 1,4,5-trisphosphate(6-) -> hydrogenphosphate + 1D-myo-inositol 1,4-bisphosphate(4-)  (cytoplasm)
   Genes: SYNJ1 or INPP5E or INPP5A or INPP5B or INPP5D or INPPL1 or INPP5J
   Evidence: PMID 10593988, 10764818, 15261714, 2906139, 7721860, 8006039, 8013665, 8530088, 8769125, 9428629, 9824312

27. inositol-1,4-bisphosphate 4-phosphatase
   water + 1D-myo-inositol 1,4-bisphosphate(4-) -> hydrogenphosphate + 1D-myo-inositol 1-phosphate(2-)  (cytoplasm)
   Evidence: PMID 2906139

28. inositol-1,4-bisphosphate 1-phosphatase, EC 3.1.3.61
   water + 1D-myo-inositol 1,4-bisphosphate(4-) -> hydrogenphosphate + 1D-myo-inositol 4-phosphate(2-)  (cytoplasm)
   Genes: INPP1
   Evidence: PMID 2906139, 8390685

29. myo-inositol 4-phosphatase, EC 3.1.3.25
   water + 1D-myo-inositol 4-phosphate(2-) -> hydrogenphosphate + myo-inositol  (cytoplasm)
   Genes: IMPA1 or IMPA2
   Evidence: PMID 1377913, 2906139, 9322233

30. phosphatidylinositol-3,4,5-trisphosphate 3-phosphatase, EC 3.1.3.67
   water + 1-phosphatidyl-1D-myo-inositol 3,4,5-trisphosphate(7-) + 5 proton -> hydrogenphosphate + 1-phosphatidyl-1D-myo-inositol 4,5-bisphosphate  (cytoplasm)
   Genes: PTEN
   Evidence: PMID 11463863

31. phosphatidylinositol 4,5-bisphosphate 3-kinase, EC 2.7.1.153
   ATP(4-) + 1-phosphatidyl-1D-myo-inositol 4,5-bisphosphate -> ADP(3-) + 6 proton + 1-phosphatidyl-1D-myo-inositol 3,4,5-trisphosphate(7-)  (cytoplasm)
   Genes: (HCST and PIK3CG) or (PIK3R5 and PIK3CG) or (PIK3CA and PIK3R1) or (PIK3CA and PIK3R2) or (PIK3CA and PIK3R3) or (PIK3CB and PIK3R1) or (PIK3CB and PIK3R2) or (PIK3CB and PIK3R3) or (PIK3CD and PIK3R1) or (PIK3CD and PIK3R2) or (PIK3CD and PIK3R3)
   Evidence: PMID 12507995, 15780590, 2174051, 7624799, 7713498, 8246984, 9113989

32. phosphatidylinositol-3,4,5-trisphosphate 5-phosphatase
   water + 1-phosphatidyl-1D-myo-inositol 3,4,5-trisphosphate(7-) -> hydrogenphosphate + 1-phosphatidyl-1D-myo-inositol 3,4-bisphosphate(5-)  (cytoplasm)
   Genes: SYNJ1 or SYNJ2 or INPP5E or INPP5A or INPP5B or INPP5D or INPPL1 or INPP5J
   Evidence: PMID 10358929

33. phosphatidylinositol 3,4-bisphosphate 5-kinase
   ATP(4-) + 1-phosphatidyl-1D-myo-inositol 3,4-bisphosphate(5-) -> ADP(3-) + proton + 1-phosphatidyl-1D-myo-inositol 3,4,5-trisphosphate(7-)  (cytoplasm)
   Genes: PIP5K1A or PIP5K1B or PIP5K1C
   Evidence: PMID 10358929, 1850246, 1851250, 2174884, 8042983

34. phosphatidylinositol-4,5-bisphosphate 4-phosphatase
   water + 1-phosphatidyl-1D-myo-inositol 4,5-bisphosphate -> hydrogenphosphate + 1-phosphatidyl-1D-myo-inositol 5-phosphate(3-) + 5 proton  (cytoplasm)
   Evidence: PMID 10358929

35. phosphatidylinositol-5-phosphate 3-kinase
   ATP(4-) + 1-phosphatidyl-1D-myo-inositol 5-phosphate(3-) -> ADP(3-) + proton + 1-phosphatidyl-1D-myo-inositol 3,5-bisphosphate(5-)  (cytoplasm)
   Genes: PIK3R1 and PIK3CB or PIK3R5 and PIK3CG or PIK3R1 and PIK3CA or PIK3CD and PIK3R1 or PIK3C2B or PIK3C2A or PIK3CD and PIK3R2 or PIK3R1 and PIK3CD or PIK3R2 and PIK3CB or PIK3CA and PIK3R1 or PIK3C2G or PIK3CA and PIK3R3 or PIK3CB and PIK3R1 or HCST and PIK3CG or PIK3CB and PIK3R3 or PIK3CD and PIK3R1 or PIK3R2 and PIK3CA or PIK3C3 or PIK3CD and PIK3R3 or PIK3CB and PIK3R1 or PIK3CA and PIK3R1
   Evidence: PMID 10358929

36. phosphatidylinositol-5-phosphate 4-kinase, EC 2.7.1.149
   ATP(4-) + 1-phosphatidyl-1D-myo-inositol 5-phosphate(3-) + 4 proton -> ADP(3-) + 1-phosphatidyl-1D-myo-inositol 4,5-bisphosphate  (cytoplasm)
   Genes: PI4K2A or PI4KA or PI4KB
   Evidence: PMID 10358929, 9211928, 9367159

37. phosphatidylinositol-4,5-bisphosphate 5-phosphatase, EC 3.1.3.36
   water + 1-phosphatidyl-1D-myo-inositol 4,5-bisphosphate -> hydrogenphosphate + 1-phosphatidyl-1D-myo-inositol 4-phosphate(3-) + 5 proton  (cytoplasm)
   Genes: SYNJ1 or SYNJ2 or INPP5E or INPP5B or OCRL
   Evidence: PMID 10764818, 12915445, 7721860, 7761412

38. phosphatidylinositol 4-phosphate 3-kinase, EC 2.7.1.68
   ATP(4-) + 1-phosphatidyl-1D-myo-inositol 4-phosphate(3-) -> ADP(3-) + proton + 1-phosphatidyl-1D-myo-inositol 3,4-bisphosphate(5-)  (cytoplasm)
   Genes: (HCST and PIK3CG) or (PIK3R5 and PIK3CG) or PIK3C2A or PIK3C2B or PIK3C2G or (PIK3CA and PIK3R1) or (PIK3CA and PIK3R2) or (PIK3CA and PIK3R3) or (PIK3CB and PIK3R1) or (PIK3CB and PIK3R2) or (PIK3CB and PIK3R3) or (PIK3CD and PIK3R1) or (PIK3CD and PIK3R2) or (PIK3CD and PIK3R3)
   Evidence: PMID 7624799, 7713498, 8246984, 9113989, 9337861, 9830063, 9878262
   Note: NCD Notice that contrary to some standards in texts, KEGG, etc, the Rtotal group accounts for the whole fatty acyl CoA (so the CHO only accounts for the core backbone), manner in which Rtotal was produced accounts for O and H balances. Formation of the Rtotal group (rxn flux)accounted for mass balance for CoA NJ changed EC from 2.7.1.149 (pail5p) to 2.7.1.68 (pail4p) - NCD

39. phosphatidylinositol 4-phosphate phospholipase C
   water + 1-phosphatidyl-1D-myo-inositol 4-phosphate(3-) -> proton + diglyceride + 1D-myo-inositol 1,4-bisphosphate(4-)  (cytoplasm)
   Genes: PLCB1 or PLCE1 or PLCZ1 or PLCXD2 or PLCH2 or PLCH1 or PLCB2 or PLCB3 or PLCB4 or PLCD1 or PLCD3 or PLCD4 or PLCL1 or PLCG1 or PLCG2
   Evidence: PMID 10702670, 10702683, 10760467, 11022047, 11022048, 11118617, 12117804, 12213492, 12416999, 13333955, 15140260, 1644792, 2167438, 7607669, 7612006, 7633416, 7789993, 7835906, 7849701, 7890667, 8530101, 9345909

40. phosphatidylinositol-4-phosphate 4-phosphatase
   water + 1-phosphatidyl-1D-myo-inositol 4-phosphate(3-) -> hydrogenphosphate + 1-phosphatidyl-1D-myo-inositol(1-)  (cytoplasm)
   Evidence: PMID 2425833

41. phosphatidylinositol 3-kinase, EC 2.7.1.137
   ATP(4-) + 1-phosphatidyl-1D-myo-inositol(1-) -> ADP(3-) + proton + 1-phosphatidyl-1D-myo-inositol 3-phosphate(3-)  (cytoplasm)
   Genes: (HCST and PIK3CG) or (PIK3R5 and PIK3CG) or PIK3C2A or PIK3C2B or PIK3C2G or PIK3C3 or (PIK3CA and PIK3R1) or (PIK3CA and PIK3R2) or (PIK3CA and PIK3R3) or (PIK3CB and PIK3R1) or (PIK3CB and PIK3R2) or (PIK3CB and PIK3R3) or (PIK3CD and PIK3R1) or (PIK3CD and PIK3R2) or (PIK3CD and PIK3R3)
   Evidence: PMID 7624799, 7628435, 7713498, 8246984, 9113989, 9337861, 9830063, 9878262

42. phosphatidylinositol 3-phosphate 4-kinase, EC 2.7.1.68
   ATP(4-) + 1-phosphatidyl-1D-myo-inositol 3-phosphate(3-) -> ADP(3-) + proton + 1-phosphatidyl-1D-myo-inositol 3,4-bisphosphate(5-)  (cytoplasm)
   Genes: PI4K2A or PI4KA or PI4KB
   Evidence: PMID 10358929, 9211928, 9367159
   Note: NCD FULLR corresponds to acyl/R groups in texts. NJ changed EC from 2.7.1.149 (pail5p) to 2.7.1.68 (pail4p) - NCD

43. phosphatidylinositol 3-phosphate 5-kinase, EC 2.7.1.68
   ATP(4-) + 1-phosphatidyl-1D-myo-inositol 3-phosphate(3-) -> ADP(3-) + proton + 1-phosphatidyl-1D-myo-inositol 3,5-bisphosphate(5-)  (cytoplasm)
   Genes: PIP5K1A or PIP5K1B or PIP5K1C
   Evidence: PMID 10358929
   Note: NCD FULLR corresponds to acyl/R groups in texts. NJ changed EC from 2.7.1.149 (pail5p) to 2.7.1.68 (pail4p) - NCD

44. phosphatidylinositol 5-kinase
   ATP(4-) + 1-phosphatidyl-1D-myo-inositol(1-) -> ADP(3-) + proton + 1-phosphatidyl-1D-myo-inositol 5-phosphate(3-)  (cytoplasm)
   Genes: PIP5K1A or PIP5K1B or PIP5K1C
   Evidence: PMID 10358929, 9660759

45. phosphatidylinositol phospholipase C, EC 3.1.4.3
   water + 1-phosphatidyl-1D-myo-inositol(1-) -> proton + diglyceride + 1D-myo-inositol 1-phosphate(2-)  (cytoplasm)
   Genes: PLCB1 or PLCE1 or PLCZ1 or PLCXD2 or PLCH2 or PLCH1 or PLCB2 or PLCB3 or PLCB4 or PLCD1 or PLCD3 or PLCD4 or PLCL1 or PLCG1 or PLCG2
   Evidence: PMID 10702670, 10702683, 10760467, 11022047, 11022048, 11118617, 12117804, 12213492, 12416999, 13333955, 15140260, 1644792, 2167438, 7607669, 7612006, 7633416, 7789993, 7835906, 7849701, 7890667, 8530101, 9345909

46. phosphatidylinositol 4,5-bisphosphate phospholipase C, EC 3.1.4.11
   water + 1-phosphatidyl-1D-myo-inositol 4,5-bisphosphate -> 6 proton + diglyceride + 1D-myo-inositol 1,4,5-trisphosphate(6-)  (cytoplasm)
   Genes: PLCB1 or PLCE1 or PLCZ1 or PLCXD2 or PLCH2 or PLCH1 or PLCB2 or PLCB3 or PLCB4 or PLCD1 or PLCD3 or PLCD4 or PLCL1 or PLCG1 or PLCG2
   Evidence: PMID 10702670, 10702683, 10760467, 11022047, 11022048, 11118617, 12117804, 12213492, 12416999, 13333955, 15140260, 1644792, 2167438, 7607669, 7612006, 7633416, 7789993, 7835906, 7849701, 7890667, 8530101, 9345909

47. phosphatidylinositol-3,4,5-trisphosphate 3-phosphatase, nuclear, EC 3.1.3.67
   water + 1-phosphatidyl-1D-myo-inositol 3,4,5-trisphosphate(7-) + 5 proton -> 1-phosphatidyl-1D-myo-inositol 4,5-bisphosphate + hydrogenphosphate  (nucleus)
   Genes: PTEN
   Evidence: PMID 11463863, 12728269

48. phosphatidylinositol 4,5-bisphosphate 3-kinase, nuclear, EC 2.7.1.153
   ATP(4-) + 1-phosphatidyl-1D-myo-inositol 4,5-bisphosphate -> 6 proton + ADP(3-) + 1-phosphatidyl-1D-myo-inositol 3,4,5-trisphosphate(7-)  (nucleus)
   Evidence: PMID 12728269

49. phosphatidylinositol-3,4,5-trisphosphate 5-phosphatase, nuclear
   water + 1-phosphatidyl-1D-myo-inositol 3,4,5-trisphosphate(7-) -> hydrogenphosphate + 1-phosphatidyl-1D-myo-inositol 3,4-bisphosphate(5-)  (nucleus)
   Evidence: PMID 12728269

50. phosphatidylinositol-3,4-bisphosphate 3-phosphatase, nuclear
   water + 1-phosphatidyl-1D-myo-inositol 3,4-bisphosphate(5-) -> 1-phosphatidyl-1D-myo-inositol 4-phosphate(3-) + hydrogenphosphate  (nucleus)
   Evidence: PMID 12728269

51. phosphatidylinositol 4-phosphate 3-kinase, nuclear
   ATP(4-) + 1-phosphatidyl-1D-myo-inositol 4-phosphate(3-) -> proton + ADP(3-) + 1-phosphatidyl-1D-myo-inositol 3,4-bisphosphate(5-)  (nucleus)
   Evidence: PMID 12728269
   Note: NCD Notice that contrary to some standards in texts, KEGG, etc, the Rtotal group accounts for the whole fatty acyl CoA (so the CHO only accounts for the core backbone), manner in which Rtotal was produced accounts for O and H balances. Formation of the Rtotal group (rxn flux)accounted for mass balance for CoA NJ changed EC from 2.7.1.149 (pail5p) to 2.7.1.68 (pail4p) - NCD

52. phosphatidylinositol-3,4-bisphosphate 4-phosphatase, nuclear
   water + 1-phosphatidyl-1D-myo-inositol 3,4-bisphosphate(5-) -> hydrogenphosphate + 1-phosphatidyl-1D-myo-inositol 3-phosphate(3-)  (nucleus)
   Evidence: PMID 12728269

53. phosphatidylinositol-3-phosphate 3-phosphatase, nuclear
   water + 1-phosphatidyl-1D-myo-inositol 3-phosphate(3-) -> 1-phosphatidyl-1D-myo-inositol(1-) + hydrogenphosphate  (nucleus)
   Evidence: PMID 12728269
   Note: EC 3.1.3.- NCD

54. phosphatidylinositol 3-kinase, nuclear, EC 2.7.1.137
   ATP(4-) + 1-phosphatidyl-1D-myo-inositol(1-) -> proton + ADP(3-) + 1-phosphatidyl-1D-myo-inositol 3-phosphate(3-)  (nucleus)
   Evidence: PMID 12728269

55. phosphatidylinositol 3-phosphate 4-kinase, nuclear
   ATP(4-) + 1-phosphatidyl-1D-myo-inositol 3-phosphate(3-) -> proton + ADP(3-) + 1-phosphatidyl-1D-myo-inositol 3,4-bisphosphate(5-)  (nucleus)
   Evidence: PMID 12728269
   Note: NCD FULLR corresponds to acyl/R groups in texts. NJ changed EC from 2.7.1.149 (pail5p) to 2.7.1.68 (pail4p) - NCD

56. phosphatidylinositol 3,4-bisphosphate 5-kinase, nuclear
   ATP(4-) + 1-phosphatidyl-1D-myo-inositol 3,4-bisphosphate(5-) -> proton + ADP(3-) + 1-phosphatidyl-1D-myo-inositol 3,4,5-trisphosphate(7-)  (nucleus)
   Evidence: PMID 12728269

57. phosphatidylinositol 4-kinase, nuclear, EC 2.7.1.67
   ATP(4-) + 1-phosphatidyl-1D-myo-inositol(1-) -> proton + ADP(3-) + 1-phosphatidyl-1D-myo-inositol 4-phosphate(3-)  (nucleus)
   Evidence: PMID 12728269

58. phosphatidylinositol 4-phosphate 5-kinase, nuclear, EC 2.7.1.68
   ATP(4-) + 1-phosphatidyl-1D-myo-inositol 4-phosphate(3-) + 4 proton -> ADP(3-) + 1-phosphatidyl-1D-myo-inositol 4,5-bisphosphate  (nucleus)
   Evidence: PMID 12728269
   Note: Notice that contrary to some standards in texts, KEGG, etc, the Rtotal group accounts for the whole fatty acyl CoA (so the CHO only accounts for the core backbone), manner in which Rtotal was produced accounts for O and H balances. Formation of the Rtotal group (rxn flux)accounted for mass balance for CoA NJ changed EC from 2.7.1.149 (pail5p) to 2.7.1.68 (pail4p) - NCD

59. phosphatidylinositol-4,5-bisphosphate 5-phosphatase, nuclear, EC 3.1.3.36
   water + 1-phosphatidyl-1D-myo-inositol 4,5-bisphosphate -> 1-phosphatidyl-1D-myo-inositol 4-phosphate(3-) + hydrogenphosphate + 5 proton  (nucleus)
   Evidence: PMID 12728269

60. phosphatidylinositol 4-phosphate phospholipase C, nucleus
   water + 1-phosphatidyl-1D-myo-inositol 4-phosphate(3-) -> proton + diglyceride + 1D-myo-inositol 1,4-bisphosphate(4-)  (nucleus)
   Genes: PLCB1
   Evidence: PMID 10760467, 11118617, 12213492

61. phosphatidylinositol 4,5-bisphosphate phospholipase C, nucleus, EC 3.1.4.11
   water + 1-phosphatidyl-1D-myo-inositol 4,5-bisphosphate -> 6 proton + diglyceride + 1D-myo-inositol 1,4,5-trisphosphate(6-)  (nucleus)
   Genes: PLCB1
   Evidence: PMID 10760467, 11118617, 12213492, 12728269

62. phosphatidylinositol 5-kinase, nuclear
   ATP(4-) + 1-phosphatidyl-1D-myo-inositol(1-) -> proton + ADP(3-) + 1-phosphatidyl-1D-myo-inositol 5-phosphate(3-)  (nucleus)
   Evidence: PMID 12728269

63. phosphatidylinositol-5-phosphate 4-kinase, nuclear, EC 2.7.1.149
   ATP(4-) + 1-phosphatidyl-1D-myo-inositol 5-phosphate(3-) + 4 proton -> ADP(3-) + 1-phosphatidyl-1D-myo-inositol 4,5-bisphosphate  (nucleus)
   Evidence: PMID 12728269

64. phosphatidylinositol phospholipase C, nucleus, EC 3.1.4.3
   water + 1-phosphatidyl-1D-myo-inositol(1-) -> proton + diglyceride + 1D-myo-inositol 1-phosphate(2-)  (nucleus)
   Genes: PLCB1
   Evidence: PMID 10760467, 11118617, 12213492